upk3b (ZFIN:ZDB-GENE-060526-348)
Organism: Danio rerio
Type: Gene Ontology causal activity model

Annotated activities:
- upk3b acts causally upstream of or within establishment of planar polarity [PMID 22848617]